Text mining of the figure suggests these Homo sapiens genes: NPR1

Caption: Glutathione status is a key player linking intracellular H2O2 to activation of the SA pathway in cat2. Oxidation by H2O2 modulates GSH status. This oxidative modulation is a part of the signal network required for optimal ICS1-dependent SA accumulation that then leads to activation of NPR1 function through reductive processes (), to which GSH may also contribute.
Paper: Functional Analysis of Arabidopsis Mutants Points to Novel Roles for Glutathione in Coupling H2O2 to Activation of Salicylic Acid Accumulation and Signaling. Yi Han, et al. Antioxid Redox Signal. 2013 Jun 1;18(16):2106-2121. PMC3629853, F10
Pathway figure: Glutathione status is a key player linking intracellular H2O2 to activation of the SA pathway in cat2
